arabinan complex (Mtb) (cpd15928) in ModelSEED biochemistry

formula C684H1104O552, charge 0, mass 18144.0

BiGG arabinan

Formed in:
- 12 D-Arabinose + 8 mannose capped hexa arabinofuranoside + 12 tetra-arabinofuranoside <=> 32 H2O + arabinan complex (Mtb) (rxn10719)
Consumed in:
- arabinofuranose-galactofuranosyl(30)-rhamanosyl-N-acetylglucosamyl-undecaprenyl diphosphate (M tb) + arabinan complex (Mtb) <=> H2O + arabinan-arabinofuranose-galactofuranosyl(30)-rhamanosyl-N-acetylglucosamyl-undecaprenyl diphosphate (M tb) (rxn10695)